Gemcitabine (part 1 of 3)
Homo sapiens, Comparative Toxicogenomics Database, MeSH D000093542

Gemcitabine results in increased expression of mRNA:
- ALDH1A3, ALDH6A1, ANAPC1, ANK3, ANKRD1, ATF3, BCL2L11, BCL6, BIRC2, BNIP3L, CCL20, CCNG2, CDH1, CDKN1A, CEBPB, CLIC4, CSRP2, CTHRC1, CXCL1, CXCL2, CXCL3, DLG2, EGR1, ETV1, FBXO25, FXYD3, GLRX, GPC3, HDAC9, HOXB2, HSPA5, IFIT1, IL6, INSIG1, IQGAP1, IRAK2, ITSN2, KLF8, LARP4B, LIFR, LRRC28, MAF, MAGEC1, MAGI1, MARCKS, MARS1, MDM2, MXI1, MYB, NCBP1, NEDD9, NEU1, NNMT, NR4A3, NRG1, PAQR8, PCSK9, PDZK1IP1, PJA2, PLAU, PPFIA4, PPP1R15A, PSAT1, RGS2, RNF149, RPL37, RRAGD, RSL24D1, SAT1, SCD, SLC25A29, SLC2A14, SLC2A3, SLITRK2, SPP1, TCEAL9, TGFB2, TNFAIP3, TNFRSF11B, TP53BP1, TUBE1, UGGT2, VEGFA, VLDLR, ZNF274, ZNF449 (PMID 17039268)
- CASC9, HMOX1, NFE2L2, NQO1 (PMID 35913601)
- CTNNB1, SMO, SOX2 (PMID 25605917)
- ARNT, BRCA1 (PMID 20103597)
- CNR1, CNR2 (PMID 21525939)
- EGFR (PMID 17146438)
- FAS (PMID 17159604)
- TP53INP1 (PMID 16570353)

Gemcitabine results in decreased expression of mRNA:
- AGPAT2, ARF1, CCND1, CD40, CKB, CYP24A1, DHX9, DYNC1H1, EDN2, EVI2B, FOSL2, GAL3ST1, GAS1, GASK1B, H4C2, H4C3, HSPA1L, IRF3, JAM3, KCTD12, KRT8, LPAR6, LYZ, MAGEA10, MGMT, NPEPPS, PTGS1, RAB8A, SLC43A3, SYNCRIP, SZRD1, TCOF1, UBE2C, VGF, WNT5A, ZNF521 (PMID 17039268)
- BRAF, CCNB1, EGFR, IGF1R, MDM2, PLK1, SHH (PMID 20103597)
- ABCB1, POU5F1 (PMID 35063459)
- NANOG (PMID 25605917)
- NUPR1 (PMID 16397047)
- REG3A (PMID 16570353)

Gemcitabine results in decreased expression of protein:
- ACP3, AFP, APCS, BDNF, CCL2, CD40, CD40LG, CSF2, CSF3, CXCL8, EDN1, EGF, F7, ICAM1, IFNG, IL10, IL15, IL1A, IL1B, IL4, IL6, KITLG, LEP, MMP3, PAPPA, VCAM1, VWF (PMID 20531411)
- CDH2, SNAI1, TIMP1, TWIST1 (PMID 36400307)
- BIRC5, CTNNB1, MKI67 (PMID 38000456)
- ALDH1A1, REL (PMID 20940707)
- BCL2, BCL2L1 (PMID 15476743)
- ABCB1 (PMID 35063459)
- CCND1 (PMID 16060994)
- COL1A1 (PMID 35115509)
- EGFR (PMID 17146438)

Gemcitabine results in increased expression of protein:
- A2M, ADIPOQ, APOH, CCL3, FGF2, IL13, IL16, INS, LTA, MPO, THPO, TNF (PMID 20531411)
- HMOX1, NFE2L2, NQO1 (PMID 35913601)
- BAX, CDH1 (PMID 36400307)
- AREG (PMID 20726858)
- CCNB1 (PMID 11504793)
- CDKN1A (PMID 15476743)
- CLU (PMID 19007378)
- FAS (PMID 11138460)
- H2AX (PMID 37183367)
- NOTCH1 (PMID 20940707)
- RELA (PMID 20523344)
- TNFRSF10B (PMID 17671697)
- TP53 (PMID 12082016)

Gemcitabine affects the expression of mRNA:
- ANTXR1, BIRC3, DDIT4, FGG, GTF2A1, NFKB2, NFKBIE, PTEN, PTPN11, TNF, TRAF1, TYRP1 (PMID 17039268)
- AXIN2, CXCR4, GLI2, IGFBP3, PTCH1 (PMID 20103597)
- CD44 (PMID 35063459)

Gemcitabine results in increased phosphorylation of protein:
- MAP2K3, MAP2K6 (PMID 15003513)
- MAPK1, MAPK3 (PMID 15476743)
- EGFR (PMID 17146438)
- GSK3B (PMID 16570353)
- ERBB3 (PMID 20726858)
- MARCKS (PMID 9523737)
- RELA (PMID 29782821)

Gemcitabine results in increased cleavage of protein:
- BID, CASP8 (PMID 14750167)
- CASP3, CASP9 (PMID 15726400)
- AREG (PMID 20726858)
- PARP1 (PMID 17146438)

Gemcitabine results in increased activity of protein:
- CASP3, CASP8, CASP9 (PMID 12479703)

Gemcitabine results in decreased phosphorylation of protein:
- AKT1, MTOR (PMID 36400307)

Gemcitabine results in increased expression of protein modified form:
- CASP3, H2AX (PMID 20798217)

Gemcitabine results in increased secretion of protein:
- CXCL8, IL6 (PMID 28007550)

Gemcitabine results in decreased activity of protein:
- STAT3 (PMID 22348037)
- TERT (PMID 16929163)

Gemcitabine results in increased degradation of protein:
- EGFR (PMID 17146438)

Gemcitabine results in decreased expression of:
- PLK1 (PMID 20103597)

Gemcitabine results in increased methylation of gene:
- SFN (PMID 25189999)

Gemcitabine affects the activity of protein:
- TP53 (PMID 35435491)

Gemcitabine results in increased expression of:
- VMP1 (PMID 20299819)

Interactions in context:
- ADAM17 protein promotes the reaction [Gemcitabine results in increased cleavage of AREG protein] (PMID 20726858)
- AKT1 protein affects the susceptibility to Gemcitabine (PMID 15867245)
- [Gemcitabine co-treated with licoricidin] results in decreased phosphorylation of AKT1 protein (PMID 29782821)
- Gemcitabine promotes the reaction [Arsenic Trioxide results in decreased phosphorylation of AKT1 protein] (PMID 36400307)
- [licoricidin co-treated with Gemcitabine] results in decreased phosphorylation of AKT1 protein (PMID 29782821)
- sulforaphane promotes the reaction [Gemcitabine results in decreased expression of ALDH1A1 protein] (PMID 20940707)
- Gemcitabine binds to and results in decreased activity of AR protein (PMID 25752796)
- AREG protein results in decreased susceptibility to Gemcitabine (PMID 20726858)
- AXL protein promotes the reaction [Warfarin results in increased susceptibility to Gemcitabine] (PMID 26206560)
- [alvocidib co-treated with Gemcitabine] results in increased expression of BAX protein (PMID 15770523)
- Gemcitabine promotes the reaction [Arsenic Trioxide results in increased expression of BAX protein] (PMID 36400307)
- [ICI 118551 co-treated with Gemcitabine] results in increased expression of BAX protein (PMID 21570961)
- [Mastic Resin co-treated with Gemcitabine] results in increased expression of BAX protein (PMID 20523344)
- [TNFSF10 co-treated with Gemcitabine] affects the localization of BAX protein (PMID 17671697)
- [alvocidib co-treated with Gemcitabine] results in decreased expression of BCL2 protein (PMID 15770523)
- [Aminophylline co-treated with Gemcitabine] results in decreased expression of BCL2 protein (PMID 15645133)
- Gemcitabine inhibits the reaction [Fluorouracil results in decreased expression of BCL2 mRNA] (PMID 16929163)
- Gemcitabine inhibits the reaction [Fluorouracil results in decreased expression of BCL2 protein] (PMID 16929163)
- Gemcitabine promotes the reaction [Arsenic Trioxide results in decreased expression of BCL2 protein] (PMID 36400307)
- [ICI 118551 co-treated with Gemcitabine] results in decreased expression of BCL2 protein (PMID 21570961)
- [Mastic Resin co-treated with Gemcitabine] results in decreased expression of BCL2 protein (PMID 20523344)
- [Theophylline co-treated with Gemcitabine] results in decreased expression of BCL2 protein (PMID 15645133)
- U 0126 inhibits the reaction [Gemcitabine results in decreased expression of BCL2 protein] (PMID 15476743)
- Gemcitabine inhibits the reaction [Fluorouracil affects the expression of BCL2L1 mRNA] (PMID 16929163)
- Gemcitabine inhibits the reaction [Fluorouracil affects the expression of BCL2L1 protein] (PMID 16929163)
- Gemcitabine inhibits the reaction [Fluorouracil results in decreased expression of BIRC5 mRNA] (PMID 16929163)
- Gemcitabine inhibits the reaction [Fluorouracil results in decreased expression of BIRC5 protein] (PMID 16929163)
- Acetylcysteine inhibits the reaction [Gemcitabine results in increased expression of CASC9 mRNA] (PMID 35913601)
- CASC9 protein affects the reaction [Gemcitabine results in increased expression of HMOX1 mRNA] (PMID 35913601)
- CASC9 protein affects the reaction [Gemcitabine results in increased expression of HMOX1 protein] (PMID 35913601)
- CASC9 protein affects the reaction [Gemcitabine results in increased expression of NFE2L2 mRNA] (PMID 35913601)
- CASC9 protein affects the reaction [Gemcitabine results in increased expression of NFE2L2 protein] (PMID 35913601)
- CASC9 protein affects the reaction [Gemcitabine results in increased expression of NQO1 mRNA] (PMID 35913601)
- CASC9 protein affects the reaction [Gemcitabine results in increased expression of NQO1 protein] (PMID 35913601)
- CASC9 protein affects the susceptibility to Gemcitabine (PMID 35913601)
- NFE2L2 protein affects the reaction [Gemcitabine results in increased expression of CASC9 mRNA] (PMID 35913601)
- [2-(4-morpholinyl)-8-phenyl-4H-1-benzopyran-4-one co-treated with Gemcitabine] affects the activity of CASP3 protein (PMID 29782821)
- [3-(4-methylphenylsulfonyl)-2-propenenitrile co-treated with Gemcitabine] affects the activity of CASP3 protein (PMID 29782821)
- [alvocidib co-treated with Gemcitabine] results in increased cleavage of CASP3 protein (PMID 15770523)
- [Calcitriol co-treated with Gemcitabine] results in increased expression of CASP3 protein (PMID 20699664)
- [Gemcitabine co-treated with TNFRSF10B] affects the activity of CASP3 protein (PMID 18089714)
- Gemcitabine results in increased activity of and results in increased cleavage of CASP3 protein (PMID 37183367)
- Gemcitabine results in increased expression of and results in increased activity of CASP3 protein (PMID 29782821)
- licoricidin promotes the reaction [Gemcitabine results in increased activity of CASP3 protein] (PMID 29782821)
- licoricidin promotes the reaction [Gemcitabine results in increased expression of and results in increased activity of CASP3 protein] (PMID 29782821)
- PIF1 protein affects the reaction [Gemcitabine results in increased activity of and results in increased cleavage of CASP3 protein] (PMID 37183367)
- Quercetin promotes the reaction [Gemcitabine results in increased activity of CASP3 protein] (PMID 26050647)
- SMG1 protein inhibits the reaction [Gemcitabine results in increased activity of CASP3 protein] (PMID 21418860)
- [Vorinostat co-treated with Gemcitabine] results in increased activity of CASP3 protein (PMID 16153448)
- [Calcitriol co-treated with Gemcitabine] results in increased expression of CASP6 protein (PMID 20699664)
- [Calcitriol co-treated with Gemcitabine] results in increased expression of CASP8 protein (PMID 20699664)
- [Gemcitabine co-treated with TNFRSF10B] affects the activity of CASP8 protein (PMID 18089714)
- Gemcitabine results in increased activity of and results in increased cleavage of CASP8 protein (PMID 26894857)
- SFN protein inhibits the reaction [Gemcitabine results in increased activity of and results in increased cleavage of CASP8 protein] (PMID 26894857)
- [TNFSF10 co-treated with Gemcitabine] results in increased activity of CASP8 protein (PMID 17671697)
- YAP1 protein affects the reaction [Gemcitabine results in increased activity of and results in increased cleavage of CASP8 protein] (PMID 26894857)
- [Calcitriol co-treated with Gemcitabine] results in increased expression of CASP9 protein (PMID 20699664)
- Quercetin promotes the reaction [Gemcitabine results in increased activity of CASP9 protein] (PMID 26050647)
- SMG1 protein inhibits the reaction [Gemcitabine results in increased activity of CASP9 protein] (PMID 21418860)
- Celecoxib promotes the reaction [Gemcitabine results in decreased expression of CCND1 protein] (PMID 16060994)
- Gemcitabine inhibits the reaction [IL1B protein results in increased expression of CD274 mRNA] (PMID 32894642)
- Gemcitabine inhibits the reaction [IL1B protein results in increased expression of CD274 protein] (PMID 32894642)
- [Oleanolic Acid co-treated with Gemcitabine] inhibits the reaction [IL1B protein results in increased expression of CD274 mRNA] (PMID 32894642)
- [Oleanolic Acid co-treated with Gemcitabine] inhibits the reaction [IL1B protein results in increased expression of CD274 protein] (PMID 32894642)
- CDA protein affects the susceptibility to Gemcitabine (PMID 18728667)
- CDA protein affects the susceptibility to [Gemcitabine co-treated with Mitomycin] (PMID 18728667)
- CDA protein affects the susceptibility to [Gemcitabine co-treated with Oxaliplatin] (PMID 18728667)
- [Crizotinib results in decreased expression of CDA protein] which results in increased susceptibility to Gemcitabine (PMID 22973962)
- [Gemcitabine co-treated with ON 01910] results in decreased expression of CDC25C protein (PMID 20103597)
- Gemcitabine promotes the reaction [Arsenic Trioxide results in increased expression of CDH1 protein] (PMID 36400307)
- Gemcitabine promotes the reaction [Arsenic Trioxide results in decreased expression of CDH2 protein] (PMID 36400307)
- [alvocidib co-treated with Gemcitabine] results in increased expression of CDKN1A protein (PMID 15770523)
- [Gemcitabine results in decreased susceptibility to Gemcitabine] which results in increased expression of CDKN1A protein (PMID 25189999)
- Nicotine inhibits the reaction [Gemcitabine results in increased expression of CDKN1A protein] (PMID 16601104)
- CDKN1B results in decreased susceptibility to Gemcitabine (PMID 21652059)
- [Gemcitabine co-treated with Erlotinib Hydrochloride] affects the expression of CHRDL2 protein (PMID 24979617)
- CLU protein affects the susceptibility to Gemcitabine (PMID 19007378)
- BAY 11-7085 inhibits the reaction [Gemcitabine results in increased expression of CNR1 mRNA] (PMID 21525939)
- benzyloxycarbonylleucyl-leucyl-leucine aldehyde inhibits the reaction [Gemcitabine results in increased expression of CNR1 mRNA] (PMID 21525939)
- Dactinomycin inhibits the reaction [Gemcitabine results in increased expression of CNR1 mRNA] (PMID 21525939)
- pyrrolidine dithiocarbamic acid inhibits the reaction [Gemcitabine results in increased expression of CNR1 mRNA] (PMID 21525939)
- BAY 11-7085 inhibits the reaction [Gemcitabine results in increased expression of CNR2 mRNA] (PMID 21525939)
- benzyloxycarbonylleucyl-leucyl-leucine aldehyde inhibits the reaction [Gemcitabine results in increased expression of CNR2 mRNA] (PMID 21525939)
- Dactinomycin inhibits the reaction [Gemcitabine results in increased expression of CNR2 mRNA] (PMID 21525939)
- pyrrolidine dithiocarbamic acid inhibits the reaction [Gemcitabine results in increased expression of CNR2 mRNA] (PMID 21525939)
- Gemcitabine inhibits the reaction [Niclosamide results in decreased expression of COL1A1 protein] (PMID 35115509)
- Niclosamide inhibits the reaction [Gemcitabine results in decreased expression of COL1A1 protein] (PMID 35115509)
- COX3 protein results in decreased susceptibility to Gemcitabine (PMID 17428446)
- Sodium Azide inhibits the reaction [COX3 protein results in decreased susceptibility to Gemcitabine] (PMID 17428446)
- [Gemcitabine co-treated with Erlotinib Hydrochloride] affects the expression of CXCL11 protein (PMID 24979617)
- DDX53 gene SNP affects the susceptibility to Gemcitabine (PMID 26378035)
- [DNMT1 protein binds to SFN promoter] inhibits the reaction [Gemcitabine results in decreased susceptibility to Gemcitabine] (PMID 25189999)
- DNMT1 protein inhibits the reaction [Gemcitabine results in decreased susceptibility to Gemcitabine] (PMID 25189999)
- [Gemcitabine results in decreased susceptibility to Gemcitabine] inhibits the reaction [DNMT1 protein binds to SFN promoter] (PMID 25189999)
- [Gemcitabine results in decreased susceptibility to Gemcitabine] which results in increased expression of DNMT1 protein (PMID 25189999)
- [UHRF1 protein promotes the reaction [DNMT1 protein binds to SFN promoter]] inhibits the reaction [Gemcitabine results in decreased susceptibility to Gemcitabine] (PMID 25189999)
- [Gemcitabine results in decreased susceptibility to Gemcitabine] which results in increased expression of DNMT3B protein (PMID 25189999)
- [TYMP protein co-treated with DPYD protein] affects the susceptibility to Gemcitabine (PMID 18728667)
- 4-(5-benzo(1,3)dioxol-5-yl-4-pyridin-2-yl-1H-imidazol-2-yl)benzamide inhibits the reaction [EGF promotes the reaction [TGFB1 results in decreased susceptibility to Gemcitabine]] (PMID 21613822)
- EGF promotes the reaction [TGFB1 results in decreased susceptibility to Gemcitabine] (PMID 21613822)
- Erlotinib Hydrochloride inhibits the reaction [EGF promotes the reaction [TGFB1 results in decreased susceptibility to Gemcitabine]] (PMID 21613822)
- pyrazolanthrone inhibits the reaction [EGF promotes the reaction [TGFB1 results in decreased susceptibility to Gemcitabine]] (PMID 21613822)
- U 0126 inhibits the reaction [EGF promotes the reaction [TGFB1 results in decreased susceptibility to Gemcitabine]] (PMID 21613822)
- benzyloxycarbonylleucyl-leucyl-leucine aldehyde inhibits the reaction [Gemcitabine results in increased phosphorylation of and results in increased degradation of EGFR protein] (PMID 17146438)
- EGFR gene mutant form results in increased susceptibility to [Gemcitabine co-treated with Cisplatin co-treated with Erlotinib Hydrochloride] (PMID 21541241)
- Gefitinib inhibits the reaction [Gemcitabine results in increased phosphorylation of and results in increased degradation of EGFR protein] (PMID 17146438)
- Gemcitabine promotes the reaction [HER3 protein binds to EGFR protein] (PMID 20726858)
- Gemcitabine binds to and results in decreased activity of ESR1 protein (PMID 25752796)
- [Gemcitabine co-treated with IFNA2 protein] results in increased expression of FGF2 protein (PMID 12738744)
- [Gemcitabine co-treated with Erlotinib Hydrochloride] affects the expression of GDF15 protein (PMID 24979617)
- GIPC1 affects the susceptibility to Gemcitabine (PMID 25469510)
- GOLPH3 protein results in increased susceptibility to Gemcitabine (PMID 38828452)
- PIF1 protein inhibits the reaction [Gemcitabine results in increased expression of H2AX protein] (PMID 37183367)
- Thymidine inhibits the reaction [PIF1 protein inhibits the reaction [Gemcitabine results in increased expression of H2AX protein]] (PMID 37183367)
- HIF1A protein affects the susceptibility to Gemcitabine (PMID 16628086)
- Gemcitabine promotes the reaction [nuciferine results in decreased expression of HMGCR protein] (PMID 31627466)
- NFE2L2 protein affects the reaction [Gemcitabine results in increased expression of HMOX1 mRNA] (PMID 35913601)
- [Gemcitabine co-treated with IFNA2 protein] results in increased expression of MMP9 protein (PMID 12738744)
- ILK protein affects the susceptibility to Gemcitabine (PMID 15867245)
- [ITGB6 co-treated with ITGAV] affects the susceptibility to Gemcitabine (PMID 20150628)
- [Copper co-treated with Disulfiram co-treated with Gemcitabine] results in increased expression of and results in increased phosphorylation of JUN protein (PMID 23033007)
- [Gemcitabine co-treated with Erlotinib Hydrochloride] affects the expression of KITLG protein (PMID 24979617)
- [Copper co-treated with Disulfiram co-treated with Gemcitabine] results in increased phosphorylation of MAPK1 protein (PMID 23033007)
- [Copper co-treated with Disulfiram co-treated with Gemcitabine] results in increased phosphorylation of MAPK3 protein (PMID 23033007)
- MIR24-2 mRNA affects the susceptibility to [Betulinic Acid co-treated with Gemcitabine] (PMID 25841339)
- MSH6 protein affects the susceptibility to Gemcitabine (PMID 39168426)
- Gemcitabine promotes the reaction [Arsenic Trioxide results in decreased phosphorylation of MTOR protein] (PMID 36400307)
- MYC affects the susceptibility to Gemcitabine (PMID 23681918)
- [Oligonucleotides binds to MYC gene] which results in increased susceptibility to Gemcitabine (PMID 23681918)
- NFE2L2 protein affects the reaction [Gemcitabine results in increased expression of NQO1 mRNA] (PMID 35913601)
- NFE2L2 protein results in decreased susceptibility to Gemcitabine (PMID 21489257)
- [Mastic Resin co-treated with Gemcitabine] results in increased expression of NFKBIA protein (PMID 20523344)
- sulforaphane inhibits the reaction [Gemcitabine results in increased expression of NOTCH1 protein] (PMID 20940707)
- NPM1 protein results in decreased susceptibility to Gemcitabine (PMID 24736981)
- NRP1 protein results in decreased susceptibility to Gemcitabine (PMID 15956974)
- NUPR1 affects the susceptibility to Gemcitabine (PMID 16397047)
- OR4D6 gene SNP affects the susceptibility to Gemcitabine (PMID 26378035)
- [Gemcitabine co-treated with Erlotinib Hydrochloride] affects the expression of OSM protein (PMID 24979617)
- [alvocidib co-treated with Gemcitabine] results in increased cleavage of PARP1 protein (PMID 15770523)
- benzyloxycarbonyl-valyl-alanyl-aspartic acid inhibits the reaction [Gemcitabine results in increased cleavage of PARP1 protein] (PMID 17146438)
- SFN protein inhibits the reaction [Gemcitabine results in increased cleavage of PARP1 protein] (PMID 26894857)
- YAP1 protein affects the reaction [Gemcitabine results in increased cleavage of PARP1 protein] (PMID 26894857)
- PARP2 protein results in decreased susceptibility to Gemcitabine (PMID 20798217)
- PDPK1 protein modified form results in decreased susceptibility to Gemcitabine (PMID 16782806)
- Gemcitabine binds to and results in decreased activity of PGR protein (PMID 25752796)
- PIF1 protein affects the susceptibility to Gemcitabine (PMID 37183367)
- PIF1 protein results in decreased susceptibility to Gemcitabine (PMID 37183367)
- PKM protein alternative form affects the susceptibility to Gemcitabine (PMID 38000456)
- [Gemcitabine results in decreased expression of PLK1] which results in increased susceptibility to Gemcitabine (PMID 20103597)
- ON 01910 promotes the reaction [PLK1 protein affects the susceptibility to Gemcitabine] (PMID 20103597)
- PLK1 protein affects the susceptibility to Gemcitabine (PMID 20103597)
- PTK2 protein results in decreased susceptibility to Gemcitabine (PMID 14623342)
- RBM17 protein results in decreased susceptibility to Gemcitabine (PMID 16061639)
- sulforaphane promotes the reaction [Gemcitabine results in decreased expression of REL protein] (PMID 20940707)
- [Gemcitabine co-treated with Doxorubicin co-treated with Paclitaxel] affects the localization of RELA protein (PMID 17039268)
- [Gemcitabine co-treated with Doxorubicin co-treated with Paclitaxel] results in increased expression of RELA protein (PMID 17039268)
- licoricidin inhibits the reaction [Gemcitabine results in increased phosphorylation of RELA protein] (PMID 29782821)
